Automatic matches of the figure's words to Homo sapiens gene names (unchecked): ADAM17, TLR4, TLR1, TLR2, TNF, ABCA1, ABCG1, MYD88, JAK2, STAT3, TLR8, TLR9, TLR7, TLR3, IRF3

Caption: ABCA1 null macrophages have an enhanced pro-inflammatory response to ligands for TLR2, TLR4, TLR7, and TLR9 compared with wt macrophages, likely reflecting increased cholesterol and TLR assembly in lipid rafts. ABCG1 null macrophages have a similar TLR-hyperresponsive phenotype. Conversely, apoA-I suppresses cytokine induction through an ABCA1-activated JAK2-STAT3 pathway and perhaps also through disrupting rafts, while HDL suppresses the type I interferon response pathway downstream of TLR4, by promoting translocation of the TLR adaptor TRAM to intracellular compartments. SR-BI also suppresses TLR4-mediated NF-κB activation. Pathogens in turn interfere with LXR signaling by stimulating TLR3/4-dependent activation of IRF-3, which is thought to interact with the LXRE on LXR target genes, such ABCA1 and ABCG1. HDL and apoA-I can also activate the ectodomain shedding of ADAM17 substrates, such as TNFR2, TNFR1, and TNFα, leading to their release.ABC, ATP binding cassette; Adam, a disintegrin and metalloproteinase; HDL, high density lipoprotein; IRF, interferon regulatory factor; Jak, Janus kinase; LXR, Liver X Receptor; SR-BI, scavenger receptor class B type I; Stat3, signal transducer and activator of transcription; TLR, Toll like Receptor; TNFR, tumor necrosis factor receptor.
Paper: Crosstalk Between Reverse Cholesterol Transport and Innate Immunity. Kathleen M. Azzam, et al. Trends Endocrinol Metab. ;23(4):169-178. PMC3338129, F2
Pathway figure: Crosstalk Between Reverse Cholesterol Transport and Innate Immunity
